EC 3.4.24.44: atrolysin E

Other names: Crotalus atrox metalloendopeptidase e; hemorrhagic toxin e
Class: Hydrolases (EC 3.-.-.-) > Acting on peptide bonds (peptidases) (EC 3.4.-.-) > Metalloendopeptidases (EC 3.4.24.-)
Reaction catalysed:
- Cleavage of 3-Asn-|-Gln-4, 9-Ser-|-His-10 and 14-Ala-|-Leu-15 bonds in insulin B chain and 14-Tyr-|-Gln-15 and 8-Thr-|-Ser-9 in A chain. Cleaves type IV collagen at 73-Ala-|-Gln-74 in alpha1-(IV) and at 7-Gly-|-Leu-8 in alpha2-(IV)
Comments:
- Hemorrhagic endopeptidase from the venom of the western diamondback rattlesnake (Crotalus atrox).
- Digests basement membrane components, including the triple helix of type IV collagen.
- Such action is believed to contribute to the hemorrhagic property by weakening capillary walls.
- Belongs to peptidase family M12B.
Cofactors recorded on its proteins: Zn(2+) (1)

Swiss-Prot proteins (1 in 1 organisms):
- Crotalus atrox (Western diamondback rattlesnake): P34182
